Reaction: UDP + I-antigen = NLc5Cer + UDP-alpha-D-galactose
Not balanced or not checked.

The same reaction in each source database:
- BiGG: H+ + I-antigen + UDP C9H11N2O12P2 = UDPgalactose + NLc5Cer
- BiGG: H+ + UDP C9H11N2O12P2 + I-antigen = UDPgalactose + NLc5Cer

Names: UDP-GlcNAc:betaGal beta-1,3-N-acetylglucosaminyltransferase 3, Golgi apparatus; HMR 0890

Source identifiers: BiGG B3GNT312g, BiGG HMR_0890
MetaNetX MNXR96177
